MNXR176213: RXN-11935.c

Reaction: 4alpha-hydroxymethyl-stigmasta-7,24(24(1))-dien-3beta-ol + FERROCYTOCHROME-B5 + NAD(+) + H2O = NADH + (Z)-24-ethylidenelophenol + FERRICYTOCHROME-B5 + O2
Not balanced or not checked.
Compounds:
- 4alpha-hydroxymethyl-stigmasta-7,24(24(1))-dien-3beta-ol (MNXM10264; chebi:142928), C30H50O2, charge 0, SMILES C/C=C(/CC[C@@H](C)[C@H]1CC[C@H]2C3=CC[C@H]4[C@H](CO)[C@@H](O)CC[C@]4(C)[C@H]3CC[C@]12C)C(C)C
- FERROCYTOCHROME-B5 (MNXM726613; seedM:cpd27031), C34H30FeN4O4*, charge -2, SMILES [*][Fe-2]123N4C5=CC6=C(C=C)C(C)=C(C=C7C(C)=C(CCC(=O)[O-])C(=[N+]71)[CH+]C1=C(CCC(=O)[O-])C(C)=C(C=C4C(C=C)=C5C)N12)N63
- NAD(+) (MNXM8; chebi:57540), C21H26N7O14P2, charge -1, SMILES NC(=O)C1=CC=C[N+]([C@@H]2O[C@H](COP(=O)([O-])OP(=O)([O-])OC[C@H]3O[C@@H](N4C=NC5=C4N=CN=C5N)[C@H](O)[C@@H]3O)[C@@H](O)[C@H]2O)=C1
- H2O (WATER; mnx:WATER), H2O, charge 0, SMILES [H]O[H]
- NADH (MNXM10; chebi:57945), C21H27N7O14P2, charge -2, SMILES NC(=O)C1=CN([C@@H]2O[C@H](COP(=O)([O-])OP(=O)([O-])OC[C@H]3O[C@@H](N4C=NC5=C4N=CN=C5N)[C@H](O)[C@@H]3O)[C@@H](O)[C@H]2O)C=CC1
- (Z)-24-ethylidenelophenol (MNXM1371337; chebi:33203), C30H50O, charge 0, SMILES C/C=C(/CC[C@@H](C)[C@H]1CC[C@H]2C3=CC[C@H]4[C@H](C)[C@@H](O)CC[C@]4(C)[C@H]3CC[C@]12C)C(C)C
- FERRICYTOCHROME-B5 (MNXM726595; seedM:cpd27029), C34H30FeN4O4*, charge -1, SMILES [*][Fe-]123N4C5=CC6=C(C=C)C(C)=C(C=C7C(C)=C(CCC(=O)[O-])C(=[N+]71)[CH+]C1=C(CCC(=O)[O-])C(C)=C(C=C4C(C=C)=C5C)N12)N63
- O2 (MNXM735438; chebi:15379), O2, charge 0, SMILES O=O
EC numbers: 1.14.13.-

The same reaction in each source database:
- ModelSEED rxn22246 (RXN-11935.c): NADH + O2 + H+ + 24-Ethylidene lophenol + FERRICYTOCHROME-B5 = H2O + NAD + 4alpha-hydroxymethyl-stigmasta-7,24(241)-dien-3beta-ol + FERROCYTOCHROME-B5
